MNXR172874: (R,R)-butanediol dehydrogenase

Reaction: acetoin + NADH + H(+) = butane-2,3-diol + NAD(+)
Mass and charge balanced.
Compounds:
- acetoin (MNXM1092472; chebi:15688), C4H8O2, charge 0, SMILES CC(=O)C(C)O
- NADH (MNXM10; chebi:57945), C21H27N7O14P2, charge -2, SMILES NC(=O)C1=CN([C@@H]2O[C@H](COP(=O)([O-])OP(=O)([O-])OC[C@H]3O[C@@H](N4C=NC5=C4N=CN=C5N)[C@H](O)[C@@H]3O)[C@@H](O)[C@H]2O)C=CC1
- H(+) (MNXM1; mnx:PROTON), H, charge 1, SMILES [H+]
- butane-2,3-diol (MNXM44972; chebi:62064), C4H10O2, charge 0, SMILES CC(O)C(C)O
- NAD(+) (MNXM8; chebi:57540), C21H26N7O14P2, charge -1, SMILES NC(=O)C1=CC=C[N+]([C@@H]2O[C@H](COP(=O)([O-])OP(=O)([O-])OC[C@H]3O[C@@H](N4C=NC5=C4N=CN=C5N)[C@H](O)[C@@H]3O)[C@@H](O)[C@H]2O)=C1
EC numbers: 1.1.1.4 ((R,R)-butanediol dehydrogenase)

The same reaction in each source database:
- SABIO-RK 15100: NADH + H+ + Acetoin = NAD+ + 2,3-Butanediol
